F-box protein 27
KEGG ortholog K10102
Symbol: FBXO27

Functional classification:
* KEGG Orthology (KO) > Brite Hierarchies > Protein families: genetic information processing > Ubiquitin system
* KEGG Orthology (KO) > Brite Hierarchies > Protein families: signaling and cellular processes > Lectins
* Ubiquitin system > Ubiquitin ligases (E3) > Multi subunit Ring-finger type E3 > SCF complex > Target recognizing subunit (F-box)
* Lectins > F-box lectins

Genes in model organisms:
* Homo sapiens (human): FBXO27
* Mus musculus (house mouse): Fbxo27
* Rattus norvegicus (rat): Fbxo27

References:
* Glenn KA et al. Diversity in tissue expression, substrate binding, and SCF complex formation for a lectin family of ubiquitin ligases. J Biol Chem 283:12717-29 (2008) PMID:18203720
